Premithramycin A2' + dTDP-D-mycarose <=> Premithramycin A3' + dTDP
KEGG reaction R06718

Equation:
Premithramycin A2' + dTDP-D-mycarose <=> Premithramycin A3' + dTDP

Compounds:
* dTDP (C00363, C10H16N2O11P2)
* Premithramycin A2' (C12385, C33H38O15)
* Premithramycin A3' (C12386, C40H50O18)
* dTDP-D-mycarose (C12444, C17H28N2O14P2)

Substrate-product pairs:
* dTDP / dTDP-D-mycarose (RC00005)
* Premithramycin A2' / Premithramycin A3' (RC00049)

Pathways:
* Biosynthesis of type II polyketide products (map01057)
* Metabolic pathways (map01100)
* Biosynthesis of secondary metabolites (map01110)

Modules:
* Mithramycin biosynthesis, 4-demethylpremithramycinone => mithramycin (M00782)

Orthologs:
* glycosyltransferase (mtmGIV, K15960)
* D-mycarose 3-C-methyltransferase (mtmC, K15962)

Comment:
* glycosyltransferase, mtmGIV and D-mycarose 3-C-methyltransferase
